# pentalenene,reduced ferredoxin:oxygen 13-oxidoreductase
KEGG reaction R09814

Equation:
Pentalenene + 4 Reduced ferredoxin + 4 H+ + 2 Oxygen <=> Pentalen-13-al + 4 Oxidized ferredoxin + 3 H2O

Compounds:
H2O (C00001, H2O)
Oxygen (C00007, O2)
H+ (C00080, H)
Reduced ferredoxin (C00138)
Oxidized ferredoxin (C00139)
Pentalenene (C01841, C15H24)
Pentalen-13-al (C19939, C15H22O)

Substrate-product pairs:
Pentalenene / Pentalen-13-al (RC02663)

Pathways:
Sesquiterpenoid and triterpenoid biosynthesis (map00909)
Biosynthesis of various antibiotics (map00998)
Metabolic pathways (map01100)
Biosynthesis of secondary metabolites (map01110)

Modules:
Pentalenolactone biosynthesis, farnesyl-PP => pentalenolactone (M00819)

Enzymes:
pentalenene oxygenase (EC 1.14.15.32)

Orthologs:
pentalenene oxygenase (ptlI, CYP183A, K15907)

Comment:
two-step reaction (see R09812+R09813)

Cross-references:
RHEA: 31702
